MNXR206167: reaction in the MetaNetX namespace

Reaction: 3-hydroxyoctadecadienoylcoa [side 1] = 3-hydroxyoctadecadienoylcoa [side 2]
Mass and charge balanced. Transport between compartments.
Compounds:
- 3-hydroxyoctadecadienoylcoa (MNXM1560271; vmhM:3ocddcoa), C39H62N7O18P3S, charge -8, SMILES CCCCCCCCCCCCCCCC(O)CC(=O)SCCN=C([O-])CCN=C([O-])[C@@H]([O-])C(C)(C)COP(=O)([O-])OP(=O)([O-])OC[C@@H]1O[C@H](N2C=NC3=C(N)N=CN=C32)[C@@H]([O-])[C@H]1OP(=O)([O-])[O-]

The same reaction in each source database:
- VMH OCTDEC2ACBP: 3-hydroxyoctadecadienoylcoa [mitochondrion] => 3-hydroxyoctadecadienoylcoa [cytosol]
